Taz1p (UniProt N1NWI7) (part 20 of 35)

Organism: Saccharomyces cerevisiae S288C

Reactions:
2-MLCL(16:0/16:0/16:0/0:0) => CL(15:1(11Z)/15:1(9Z)/16:1(9Z)/20:0) => CL(15:1(11Z)/15:1(9Z)/16:1(9Z)/20:0)
2-MLCL(16:0/16:0/16:0/0:0) => CL(15:1(11Z)/15:1(9Z)/16:1(9Z)/20:1(11Z)) => CL(15:1(11Z)/15:1(9Z)/16:1(9Z)/20:1(11Z))
2-MLCL(16:0/16:0/16:0/0:0) => CL(15:1(11Z)/15:1(9Z)/16:1(9Z)/20:1(13Z)) => CL(15:1(11Z)/15:1(9Z)/16:1(9Z)/20:1(13Z))
2-MLCL(16:0/16:0/16:0/0:0) => CL(15:1(11Z)/15:1(9Z)/16:1(9Z)/22:0) => CL(15:1(11Z)/15:1(9Z)/16:1(9Z)/22:0)
2-MLCL(16:0/16:0/16:0/0:0) => CL(15:1(11Z)/15:1(9Z)/16:1(9Z)/22:1(11Z)) => CL(15:1(11Z)/15:1(9Z)/16:1(9Z)/22:1(11Z))
2-MLCL(16:0/16:0/16:0/0:0) => CL(15:1(11Z)/15:1(9Z)/16:1(9Z)/22:1(9Z))
2-MLCL(16:0/16:0/16:0/0:0) => CL(15:1(11Z)/15:1(9Z)/16:1(9Z)/24:0)
2-MLCL(16:0/16:0/16:0/0:0) => CL(15:1(11Z)/15:1(9Z)/16:1(9Z)/24:1(11Z)) => CL(15:1(11Z)/15:1(9Z)/16:1(9Z)/24:1(11Z))
2-MLCL(16:0/16:0/16:0/0:0) => CL(15:1(11Z)/15:1(9Z)/16:1(9Z)/24:1(9Z)) => CL(15:1(11Z)/15:1(9Z)/16:1(9Z)/24:1(9Z))
2-MLCL(16:0/16:0/16:0/0:0) => CL(15:1(11Z)/15:1(9Z)/16:1(9Z)/26:0) => CL(15:1(11Z)/15:1(9Z)/16:1(9Z)/26:0)
2-MLCL(16:0/16:0/16:0/0:0) => CL(15:1(11Z)/15:1(9Z)/16:1(9Z)/26:1(11Z))
2-MLCL(16:0/16:0/16:0/0:0) => CL(15:1(11Z)/15:1(9Z)/16:1(9Z)/26:1(9Z)) => CL(15:1(11Z)/15:1(9Z)/16:1(9Z)/26:1(9Z))
2-MLCL(16:0/16:0/16:0/0:0) => CL(15:1(11Z)/15:1(9Z)/18:0/18:1(11Z))
2-MLCL(16:0/16:0/16:0/0:0) => CL(15:1(11Z)/15:1(9Z)/18:0/18:1(9Z))
2-MLCL(16:0/16:0/16:0/0:0) => CL(15:1(11Z)/15:1(9Z)/18:0/20:0) => CL(15:1(11Z)/15:1(9Z)/18:0/20:0)
2-MLCL(16:0/16:0/16:0/0:0) => CL(15:1(11Z)/15:1(9Z)/18:0/20:1(11Z)) => CL(15:1(11Z)/15:1(9Z)/18:0/20:1(11Z))
2-MLCL(16:0/16:0/16:0/0:0) => CL(15:1(11Z)/15:1(9Z)/18:0/20:1(13Z))
2-MLCL(16:0/16:0/16:0/0:0) => CL(15:1(11Z)/15:1(9Z)/18:0/22:0)
2-MLCL(16:0/16:0/16:0/0:0) => CL(15:1(11Z)/15:1(9Z)/18:0/22:1(11Z))
2-MLCL(16:0/16:0/16:0/0:0) => CL(15:1(11Z)/15:1(9Z)/18:0/22:1(9Z))
2-MLCL(16:0/16:0/16:0/0:0) => CL(15:1(11Z)/15:1(9Z)/18:0/24:0) => CL(15:1(11Z)/15:1(9Z)/18:0/24:0)
2-MLCL(16:0/16:0/16:0/0:0) => CL(15:1(11Z)/15:1(9Z)/18:0/24:1(11Z))
2-MLCL(16:0/16:0/16:0/0:0) => CL(15:1(11Z)/15:1(9Z)/18:0/24:1(9Z)) => CL(15:1(11Z)/15:1(9Z)/18:0/24:1(9Z))
2-MLCL(16:0/16:0/16:0/0:0) => CL(15:1(11Z)/15:1(9Z)/18:1(11Z)/20:0)
2-MLCL(16:0/16:0/16:0/0:0) => CL(15:1(11Z)/15:1(9Z)/18:1(11Z)/20:1(11Z)) => CL(15:1(11Z)/15:1(9Z)/18:1(11Z)/20:1(11Z))
2-MLCL(16:0/16:0/16:0/0:0) => CL(15:1(11Z)/15:1(9Z)/18:1(11Z)/20:1(13Z))
2-MLCL(16:0/16:0/16:0/0:0) => CL(15:1(11Z)/15:1(9Z)/18:1(11Z)/22:0)
2-MLCL(16:0/16:0/16:0/0:0) => CL(15:1(11Z)/15:1(9Z)/18:1(11Z)/22:1(11Z)) => CL(15:1(11Z)/15:1(9Z)/18:1(11Z)/22:1(11Z))
2-MLCL(16:0/16:0/16:0/0:0) => CL(15:1(11Z)/15:1(9Z)/18:1(11Z)/22:1(9Z)) => CL(15:1(11Z)/15:1(9Z)/18:1(11Z)/22:1(9Z))
2-MLCL(16:0/16:0/16:0/0:0) => CL(15:1(11Z)/15:1(9Z)/18:1(11Z)/24:0) => CL(15:1(11Z)/15:1(9Z)/18:1(11Z)/24:0)
2-MLCL(16:0/16:0/16:0/0:0) => CL(15:1(11Z)/15:1(9Z)/18:1(11Z)/24:1(11Z))
2-MLCL(16:0/16:0/16:0/0:0) => CL(15:1(11Z)/15:1(9Z)/18:1(11Z)/24:1(9Z))
2-MLCL(16:0/16:0/16:0/0:0) => CL(15:1(11Z)/15:1(9Z)/18:1(9Z)/20:0) => CL(15:1(11Z)/15:1(9Z)/18:1(9Z)/20:0)
2-MLCL(16:0/16:0/16:0/0:0) => CL(15:1(11Z)/15:1(9Z)/18:1(9Z)/20:1(11Z))
2-MLCL(16:0/16:0/16:0/0:0) => CL(15:1(11Z)/15:1(9Z)/18:1(9Z)/20:1(13Z))
2-MLCL(16:0/16:0/16:0/0:0) => CL(15:1(11Z)/15:1(9Z)/18:1(9Z)/22:0) => CL(15:1(11Z)/15:1(9Z)/18:1(9Z)/22:0)
2-MLCL(16:0/16:0/16:0/0:0) => CL(15:1(11Z)/15:1(9Z)/18:1(9Z)/22:1(11Z))
2-MLCL(16:0/16:0/16:0/0:0) => CL(15:1(11Z)/15:1(9Z)/18:1(9Z)/22:1(9Z)) => CL(15:1(11Z)/15:1(9Z)/18:1(9Z)/22:1(9Z))
2-MLCL(16:0/16:0/16:0/0:0) => CL(15:1(11Z)/15:1(9Z)/18:1(9Z)/24:0)
2-MLCL(16:0/16:0/16:0/0:0) => CL(15:1(11Z)/15:1(9Z)/18:1(9Z)/24:1(11Z))
2-MLCL(16:0/16:0/16:0/0:0) => CL(15:1(11Z)/15:1(9Z)/18:1(9Z)/24:1(9Z)) => CL(15:1(11Z)/15:1(9Z)/18:1(9Z)/24:1(9Z))
2-MLCL(16:0/16:0/16:0/0:0) => CL(15:1(11Z)/15:1(9Z)/20:0/20:1(11Z))
2-MLCL(16:0/16:0/16:0/0:0) => CL(15:1(11Z)/15:1(9Z)/20:0/20:1(13Z)) => CL(15:1(11Z)/15:1(9Z)/20:0/20:1(13Z))
2-MLCL(16:0/16:0/16:0/0:0) => CL(15:1(11Z)/15:1(9Z)/20:0/22:0)
2-MLCL(16:0/16:0/16:0/0:0) => CL(15:1(11Z)/15:1(9Z)/20:0/22:1(11Z)) => CL(15:1(11Z)/15:1(9Z)/20:0/22:1(11Z))
2-MLCL(16:0/16:0/16:0/0:0) => CL(15:1(11Z)/15:1(9Z)/20:0/22:1(9Z)) => CL(15:1(11Z)/15:1(9Z)/20:0/22:1(9Z))
2-MLCL(16:0/16:0/16:0/0:0) => CL(15:1(11Z)/15:1(9Z)/20:1(11Z)/22:0) => CL(15:1(11Z)/15:1(9Z)/20:1(11Z)/22:0)
2-MLCL(16:0/16:0/16:0/0:0) => CL(15:1(11Z)/15:1(9Z)/20:1(11Z)/22:1(11Z)) => CL(15:1(11Z)/15:1(9Z)/20:1(11Z)/22:1(11Z))
2-MLCL(16:0/16:0/16:0/0:0) => CL(15:1(11Z)/15:1(9Z)/20:1(11Z)/22:1(9Z))
2-MLCL(16:0/16:0/16:0/0:0) => CL(15:1(11Z)/15:1(9Z)/20:1(13Z)/22:0) => CL(15:1(11Z)/15:1(9Z)/20:1(13Z)/22:0)
2-MLCL(16:0/16:0/16:0/0:0) => CL(15:1(11Z)/15:1(9Z)/20:1(13Z)/22:1(11Z)) => CL(15:1(11Z)/15:1(9Z)/20:1(13Z)/22:1(11Z))
2-MLCL(16:0/16:0/16:0/0:0) => CL(15:1(11Z)/15:1(9Z)/20:1(13Z)/22:1(9Z))
2-MLCL(16:0/16:0/16:0/0:0) => CL(15:1(11Z)/16:0/15:1(11Z)/16:0) => CL(15:1(11Z)/16:0/15:1(11Z)/16:0)
2-MLCL(16:0/16:0/16:0/0:0) => CL(15:1(11Z)/16:0/15:1(9Z)/16:0)
2-MLCL(16:0/16:0/16:0/0:0) => CL(15:1(11Z)/16:0/16:0/23:1(11Z)) => CL(15:1(11Z)/16:0/16:0/23:1(11Z))
2-MLCL(16:0/16:0/16:0/0:0) => CL(15:1(11Z)/16:0/16:0/23:1(9Z))
2-MLCL(16:0/16:0/25:0/0:0) => CL(15:1(11Z)/16:0/16:0/25:0)
2-MLCL(16:0/16:0/16:0/0:0) => CL(15:1(11Z)/16:0/16:0/25:1(11Z)) => CL(15:1(11Z)/16:0/16:0/25:1(11Z))
2-MLCL(16:0/16:0/16:0/0:0) => CL(15:1(11Z)/16:0/16:0/25:1(9Z))
2-MLCL(16:0/16:0/16:0/0:0) => CL(15:1(11Z)/16:0/16:1(11Z)/23:1(11Z))
2-MLCL(16:0/16:0/16:0/0:0) => CL(15:1(11Z)/16:0/16:1(11Z)/23:1(9Z)) => CL(15:1(11Z)/16:0/16:1(11Z)/23:1(9Z))
2-MLCL(16:0/16:0/16:0/0:0) => CL(15:1(11Z)/16:0/16:1(11Z)/25:0) => CL(15:1(11Z)/16:0/16:1(11Z)/25:0)
2-MLCL(16:0/16:0/16:0/0:0) => CL(15:1(11Z)/16:0/16:1(11Z)/25:1(11Z)) => CL(15:1(11Z)/16:0/16:1(11Z)/25:1(11Z))
2-MLCL(16:0/16:0/16:0/0:0) => CL(15:1(11Z)/16:0/16:1(11Z)/25:1(9Z))
2-MLCL(16:0/16:0/16:0/0:0) => CL(15:1(11Z)/16:0/16:1(9Z)/23:1(11Z))
2-MLCL(16:0/16:0/16:0/0:0) => CL(15:1(11Z)/16:0/16:1(9Z)/23:1(9Z))
2-MLCL(16:0/16:0/16:0/0:0) => CL(15:1(11Z)/16:0/16:1(9Z)/25:0)
2-MLCL(16:0/16:0/16:0/0:0) => CL(15:1(11Z)/16:0/16:1(9Z)/25:1(11Z)) => CL(15:1(11Z)/16:0/16:1(9Z)/25:1(11Z))
2-MLCL(16:0/16:0/16:0/0:0) => CL(15:1(11Z)/16:0/16:1(9Z)/25:1(9Z))
2-MLCL(16:0/16:0/16:0/0:0) => CL(15:1(11Z)/16:0/18:0/23:1(11Z))
2-MLCL(16:0/16:0/16:0/0:0) => CL(15:1(11Z)/16:0/18:0/23:1(9Z))
2-MLCL(16:0/16:0/16:0/0:0) => CL(15:1(11Z)/16:0/18:1(11Z)/23:1(11Z)) => CL(15:1(11Z)/16:0/18:1(11Z)/23:1(11Z))
2-MLCL(16:0/16:0/16:0/0:0) => CL(15:1(11Z)/16:0/18:1(11Z)/23:1(9Z)) => CL(15:1(11Z)/16:0/18:1(11Z)/23:1(9Z))
2-MLCL(16:0/16:0/16:0/0:0) => CL(15:1(11Z)/16:0/18:1(9Z)/23:1(11Z)) => CL(15:1(11Z)/16:0/18:1(9Z)/23:1(11Z))
2-MLCL(16:0/16:0/16:0/0:0) => CL(15:1(11Z)/16:0/18:1(9Z)/23:1(9Z)) => CL(15:1(11Z)/16:0/18:1(9Z)/23:1(9Z))
2-MLCL(16:0/16:0/16:0/0:0) => CL(15:1(11Z)/16:1(11Z)/15:1(11Z)/16:1(11Z)) => CL(15:1(11Z)/16:1(11Z)/15:1(11Z)/16:1(11Z))
2-MLCL(16:0/16:0/16:0/0:0) => CL(15:1(11Z)/16:1(11Z)/15:1(11Z)/16:1(9Z))
2-MLCL(16:0/16:0/16:0/0:0) => CL(15:1(11Z)/16:1(11Z)/15:1(9Z)/16:1(11Z))
2-MLCL(16:0/16:0/16:0/0:0) => CL(15:1(11Z)/16:1(11Z)/15:1(9Z)/16:1(9Z))
2-MLCL(16:0/16:0/16:0/0:0) => CL(15:1(11Z)/16:1(11Z)/16:1(11Z)/23:1(11Z))
2-MLCL(16:0/16:0/16:0/0:0) => CL(15:1(11Z)/16:1(11Z)/16:1(11Z)/23:1(9Z))
2-MLCL(16:0/16:0/16:0/0:0) => CL(15:1(11Z)/16:1(11Z)/16:1(11Z)/25:0)
2-MLCL(16:0/16:0/16:0/0:0) => CL(15:1(11Z)/16:1(11Z)/16:1(11Z)/25:1(11Z)) => CL(15:1(11Z)/16:1(11Z)/16:1(11Z)/25:1(11Z))
2-MLCL(16:0/16:0/16:0/0:0) => CL(15:1(11Z)/16:1(11Z)/16:1(11Z)/25:1(9Z))
2-MLCL(16:0/16:0/16:0/0:0) => CL(15:1(11Z)/16:1(11Z)/16:1(9Z)/23:1(11Z)) => CL(15:1(11Z)/16:1(11Z)/16:1(9Z)/23:1(11Z))
2-MLCL(16:0/16:0/16:0/0:0) => CL(15:1(11Z)/16:1(11Z)/16:1(9Z)/23:1(9Z)) => CL(15:1(11Z)/16:1(11Z)/16:1(9Z)/23:1(9Z))
2-MLCL(16:0/16:0/16:0/0:0) => CL(15:1(11Z)/16:1(11Z)/16:1(9Z)/25:0) => CL(15:1(11Z)/16:1(11Z)/16:1(9Z)/25:0)
2-MLCL(16:0/16:0/16:0/0:0) => CL(15:1(11Z)/16:1(11Z)/16:1(9Z)/25:1(11Z)) => CL(15:1(11Z)/16:1(11Z)/16:1(9Z)/25:1(11Z))
2-MLCL(16:0/16:0/16:0/0:0) => CL(15:1(11Z)/16:1(11Z)/16:1(9Z)/25:1(9Z)) => CL(15:1(11Z)/16:1(11Z)/16:1(9Z)/25:1(9Z))
2-MLCL(16:0/16:0/16:0/0:0) => CL(15:1(11Z)/16:1(11Z)/18:0/23:1(11Z)) => CL(15:1(11Z)/16:1(11Z)/18:0/23:1(11Z))
2-MLCL(16:0/16:0/16:0/0:0) => CL(15:1(11Z)/16:1(11Z)/18:0/23:1(9Z))
2-MLCL(16:0/16:0/16:0/0:0) => CL(15:1(11Z)/16:1(11Z)/18:1(11Z)/23:1(11Z)) => CL(15:1(11Z)/16:1(11Z)/18:1(11Z)/23:1(11Z))
2-MLCL(16:0/16:0/16:0/0:0) => CL(15:1(11Z)/16:1(11Z)/18:1(11Z)/23:1(9Z))
2-MLCL(16:0/16:0/16:0/0:0) => CL(15:1(11Z)/16:1(11Z)/18:1(9Z)/23:1(11Z))
2-MLCL(16:0/16:0/16:0/0:0) => CL(15:1(11Z)/16:1(11Z)/18:1(9Z)/23:1(9Z))
2-MLCL(16:0/16:0/16:0/0:0) => CL(15:1(11Z)/16:1(9Z)/15:1(11Z)/16:1(11Z))
2-MLCL(16:0/16:0/16:0/0:0) => CL(15:1(11Z)/16:1(9Z)/15:1(11Z)/16:1(9Z)) => CL(15:1(11Z)/16:1(9Z)/15:1(11Z)/16:1(9Z))
2-MLCL(16:0/16:0/16:0/0:0) => CL(15:1(11Z)/16:1(9Z)/15:1(9Z)/16:1(11Z)) => CL(15:1(11Z)/16:1(9Z)/15:1(9Z)/16:1(11Z))
2-MLCL(16:0/16:0/16:0/0:0) => CL(15:1(11Z)/16:1(9Z)/15:1(9Z)/16:1(9Z))
2-MLCL(16:0/16:0/16:0/0:0) => CL(15:1(11Z)/16:1(9Z)/16:1(11Z)/23:1(11Z)) => CL(15:1(11Z)/16:1(9Z)/16:1(11Z)/23:1(11Z))
2-MLCL(16:0/16:0/16:0/0:0) => CL(15:1(11Z)/16:1(9Z)/16:1(11Z)/23:1(9Z)) => CL(15:1(11Z)/16:1(9Z)/16:1(11Z)/23:1(9Z))
2-MLCL(16:0/16:0/16:0/0:0) => CL(15:1(11Z)/16:1(9Z)/16:1(11Z)/25:0) => CL(15:1(11Z)/16:1(9Z)/16:1(11Z)/25:0)
2-MLCL(16:0/16:0/16:0/0:0) => CL(15:1(11Z)/16:1(9Z)/16:1(11Z)/25:1(11Z))
2-MLCL(16:0/16:0/16:0/0:0) => CL(15:1(11Z)/16:1(9Z)/16:1(11Z)/25:1(9Z))
2-MLCL(16:0/16:0/16:0/0:0) => CL(15:1(11Z)/16:1(9Z)/16:1(9Z)/23:1(11Z))
2-MLCL(16:0/16:0/16:0/0:0) => CL(15:1(11Z)/16:1(9Z)/16:1(9Z)/23:1(9Z))
2-MLCL(16:0/16:0/16:0/0:0) => CL(15:1(11Z)/16:1(9Z)/16:1(9Z)/25:0) => CL(15:1(11Z)/16:1(9Z)/16:1(9Z)/25:0)
2-MLCL(16:0/16:0/16:0/0:0) => CL(15:1(11Z)/16:1(9Z)/16:1(9Z)/25:1(11Z))
2-MLCL(16:0/16:0/16:0/0:0) => CL(15:1(11Z)/16:1(9Z)/16:1(9Z)/25:1(9Z))
2-MLCL(16:0/16:0/16:0/0:0) => CL(15:1(11Z)/16:1(9Z)/18:0/23:1(11Z)) => CL(15:1(11Z)/16:1(9Z)/18:0/23:1(11Z))
2-MLCL(16:0/16:0/16:0/0:0) => CL(15:1(11Z)/16:1(9Z)/18:0/23:1(9Z)) => CL(15:1(11Z)/16:1(9Z)/18:0/23:1(9Z))
2-MLCL(16:0/16:0/16:0/0:0) => CL(15:1(11Z)/16:1(9Z)/18:1(11Z)/23:1(11Z)) => CL(15:1(11Z)/16:1(9Z)/18:1(11Z)/23:1(11Z))
2-MLCL(16:0/16:0/16:0/0:0) => CL(15:1(11Z)/16:1(9Z)/18:1(11Z)/23:1(9Z))
2-MLCL(16:0/16:0/16:0/0:0) => CL(15:1(11Z)/16:1(9Z)/18:1(9Z)/23:1(11Z))
2-MLCL(16:0/16:0/16:0/0:0) => CL(15:1(11Z)/16:1(9Z)/18:1(9Z)/23:1(9Z))
2-MLCL(16:0/16:0/16:0/0:0) => CL(15:1(11Z)/18:0/15:1(11Z)/18:0)
2-MLCL(16:0/16:0/16:0/0:0) => CL(15:1(11Z)/18:0/15:1(9Z)/18:0) => CL(15:1(11Z)/18:0/15:1(9Z)/18:0)
2-MLCL(16:0/16:0/16:0/0:0) => CL(15:1(11Z)/18:1(11Z)/15:1(11Z)/18:1(11Z)) => CL(15:1(11Z)/18:1(11Z)/15:1(11Z)/18:1(11Z))
2-MLCL(16:0/16:0/16:0/0:0) => CL(15:1(11Z)/18:1(11Z)/15:1(11Z)/18:1(9Z))
2-MLCL(16:0/16:0/16:0/0:0) => CL(15:1(11Z)/18:1(11Z)/15:1(9Z)/18:1(11Z)) => CL(15:1(11Z)/18:1(11Z)/15:1(9Z)/18:1(11Z))
2-MLCL(16:0/16:0/16:0/0:0) => CL(15:1(11Z)/18:1(11Z)/15:1(9Z)/18:1(9Z))
2-MLCL(16:0/16:0/16:0/0:0) => CL(15:1(11Z)/18:1(9Z)/15:1(11Z)/18:1(11Z))
2-MLCL(16:0/16:0/16:0/0:0) => CL(15:1(11Z)/18:1(9Z)/15:1(11Z)/18:1(9Z)) => CL(15:1(11Z)/18:1(9Z)/15:1(11Z)/18:1(9Z))
2-MLCL(16:0/16:0/16:0/0:0) => CL(15:1(11Z)/18:1(9Z)/15:1(9Z)/18:1(11Z)) => CL(15:1(11Z)/18:1(9Z)/15:1(9Z)/18:1(11Z))
2-MLCL(16:0/16:0/16:0/0:0) => CL(15:1(11Z)/18:1(9Z)/15:1(9Z)/18:1(9Z)) => CL(15:1(11Z)/18:1(9Z)/15:1(9Z)/18:1(9Z))
2-MLCL(16:0/16:0/16:0/0:0) => CL(15:1(11Z)/20:0/15:1(11Z)/20:0)
2-MLCL(16:0/16:0/16:0/0:0) => CL(15:1(11Z)/20:0/15:1(9Z)/20:0) => CL(15:1(11Z)/20:0/15:1(9Z)/20:0)
2-MLCL(16:0/16:0/16:0/0:0) => CL(15:1(11Z)/20:1(11Z)/15:1(11Z)/20:1(11Z))
2-MLCL(16:0/16:0/16:0/0:0) => CL(15:1(11Z)/20:1(11Z)/15:1(11Z)/20:1(13Z))
2-MLCL(16:0/16:0/16:0/0:0) => CL(15:1(11Z)/20:1(11Z)/15:1(9Z)/20:1(11Z)) => CL(15:1(11Z)/20:1(11Z)/15:1(9Z)/20:1(11Z))
2-MLCL(16:0/16:0/16:0/0:0) => CL(15:1(11Z)/20:1(11Z)/15:1(9Z)/20:1(13Z)) => CL(15:1(11Z)/20:1(11Z)/15:1(9Z)/20:1(13Z))
2-MLCL(16:0/16:0/16:0/0:0) => CL(15:1(11Z)/20:1(13Z)/15:1(11Z)/20:1(11Z))
2-MLCL(16:0/16:0/16:0/0:0) => CL(15:1(11Z)/20:1(13Z)/15:1(11Z)/20:1(13Z)) => CL(15:1(11Z)/20:1(13Z)/15:1(11Z)/20:1(13Z))
2-MLCL(16:0/16:0/16:0/0:0) => CL(15:1(11Z)/20:1(13Z)/15:1(9Z)/20:1(11Z))
2-MLCL(16:0/16:0/16:0/0:0) => CL(15:1(11Z)/20:1(13Z)/15:1(9Z)/20:1(13Z))
2-MLCL(16:0/16:0/16:0/0:0) => CL(15:1(9Z)/15:1(11Z)/15:1(11Z)/15:1(11Z))
2-MLCL(16:0/16:0/16:0/0:0) => CL(15:1(9Z)/15:1(11Z)/15:1(11Z)/15:1(9Z))
2-MLCL(16:0/16:0/16:0/0:0) => CL(15:1(9Z)/15:1(11Z)/15:1(11Z)/23:1(11Z))
2-MLCL(16:0/16:0/16:0/0:0) => CL(15:1(9Z)/15:1(11Z)/15:1(11Z)/23:1(9Z)) => CL(15:1(9Z)/15:1(11Z)/15:1(11Z)/23:1(9Z))
2-MLCL(16:0/16:0/16:0/0:0) => CL(15:1(9Z)/15:1(11Z)/15:1(11Z)/25:0) => CL(15:1(9Z)/15:1(11Z)/15:1(11Z)/25:0)
2-MLCL(16:0/16:0/16:0/0:0) => CL(15:1(9Z)/15:1(11Z)/15:1(11Z)/25:1(11Z))
2-MLCL(16:0/16:0/16:0/0:0) => CL(15:1(9Z)/15:1(11Z)/15:1(11Z)/25:1(9Z)) => CL(15:1(9Z)/15:1(11Z)/15:1(11Z)/25:1(9Z))
2-MLCL(16:0/16:0/16:0/0:0) => CL(15:1(9Z)/15:1(11Z)/15:1(11Z)/27:0)
2-MLCL(16:0/16:0/16:0/0:0) => CL(15:1(9Z)/15:1(11Z)/15:1(11Z)/27:1(11Z))
2-MLCL(16:0/16:0/16:0/0:0) => CL(15:1(9Z)/15:1(11Z)/15:1(11Z)/27:1(9Z))
2-MLCL(16:0/16:0/16:0/0:0) => CL(15:1(9Z)/15:1(11Z)/15:1(9Z)/15:1(11Z))
2-MLCL(16:0/16:0/16:0/0:0) => CL(15:1(9Z)/15:1(11Z)/15:1(9Z)/15:1(9Z)) => CL(15:1(9Z)/15:1(11Z)/15:1(9Z)/15:1(9Z))
2-MLCL(16:0/16:0/16:0/0:0) => CL(15:1(9Z)/15:1(11Z)/15:1(9Z)/23:1(11Z))
2-MLCL(16:0/16:0/16:0/0:0) => CL(15:1(9Z)/15:1(11Z)/15:1(9Z)/23:1(9Z)) => CL(15:1(9Z)/15:1(11Z)/15:1(9Z)/23:1(9Z))
2-MLCL(16:0/16:0/16:0/0:0) => CL(15:1(9Z)/15:1(11Z)/15:1(9Z)/25:0)
2-MLCL(16:0/16:0/16:0/0:0) => CL(15:1(9Z)/15:1(11Z)/15:1(9Z)/25:1(11Z))
2-MLCL(16:0/16:0/16:0/0:0) => CL(15:1(9Z)/15:1(11Z)/15:1(9Z)/25:1(9Z)) => CL(15:1(9Z)/15:1(11Z)/15:1(9Z)/25:1(9Z))
2-MLCL(16:0/16:0/16:0/0:0) => CL(15:1(9Z)/15:1(11Z)/15:1(9Z)/27:0)
2-MLCL(16:0/16:0/16:0/0:0) => CL(15:1(9Z)/15:1(11Z)/15:1(9Z)/27:1(11Z))
2-MLCL(16:0/16:0/16:0/0:0) => CL(15:1(9Z)/15:1(11Z)/15:1(9Z)/27:1(9Z))
2-MLCL(16:0/16:0/16:0/0:0) => CL(15:1(9Z)/15:1(11Z)/16:0/16:1(11Z)) => CL(15:1(9Z)/15:1(11Z)/16:0/16:1(11Z))
2-MLCL(16:0/16:0/16:0/0:0) => CL(15:1(9Z)/15:1(11Z)/16:0/16:1(9Z))
2-MLCL(16:0/16:0/16:0/0:0) => CL(15:1(9Z)/15:1(11Z)/16:0/18:0) => CL(15:1(9Z)/15:1(11Z)/16:0/18:0)
2-MLCL(16:0/16:0/16:0/0:0) => CL(15:1(9Z)/15:1(11Z)/16:0/18:1(11Z)) => CL(15:1(9Z)/15:1(11Z)/16:0/18:1(11Z))
2-MLCL(16:0/16:0/16:0/0:0) => CL(15:1(9Z)/15:1(11Z)/16:0/18:1(9Z)) => CL(15:1(9Z)/15:1(11Z)/16:0/18:1(9Z))
2-MLCL(16:0/16:0/16:0/0:0) => CL(15:1(9Z)/15:1(11Z)/16:0/20:0) => CL(15:1(9Z)/15:1(11Z)/16:0/20:0)
2-MLCL(16:0/16:0/16:0/0:0) => CL(15:1(9Z)/15:1(11Z)/16:0/20:1(11Z)) => CL(15:1(9Z)/15:1(11Z)/16:0/20:1(11Z))
2-MLCL(16:0/16:0/16:0/0:0) => CL(15:1(9Z)/15:1(11Z)/16:0/20:1(13Z))
2-MLCL(16:0/16:0/16:0/0:0) => CL(15:1(9Z)/15:1(11Z)/16:0/22:0)
2-MLCL(16:0/16:0/16:0/0:0) => CL(15:1(9Z)/15:1(11Z)/16:0/22:1(11Z))
2-MLCL(16:0/16:0/16:0/0:0) => CL(15:1(9Z)/15:1(11Z)/16:0/22:1(9Z)) => CL(15:1(9Z)/15:1(11Z)/16:0/22:1(9Z))
2-MLCL(16:0/16:0/16:0/0:0) => CL(15:1(9Z)/15:1(11Z)/16:0/24:0)
2-MLCL(16:0/16:0/16:0/0:0) => CL(15:1(9Z)/15:1(11Z)/16:0/24:1(11Z)) => CL(15:1(9Z)/15:1(11Z)/16:0/24:1(11Z))
2-MLCL(16:0/16:0/16:0/0:0) => CL(15:1(9Z)/15:1(11Z)/16:0/24:1(9Z)) => CL(15:1(9Z)/15:1(11Z)/16:0/24:1(9Z))
2-MLCL(16:0/16:0/16:0/0:0) => CL(15:1(9Z)/15:1(11Z)/16:0/26:0) => CL(15:1(9Z)/15:1(11Z)/16:0/26:0)
2-MLCL(16:0/16:0/16:0/0:0) => CL(15:1(9Z)/15:1(11Z)/16:0/26:1(11Z))
2-MLCL(16:0/16:0/16:0/0:0) => CL(15:1(9Z)/15:1(11Z)/16:0/26:1(9Z))
2-MLCL(16:0/16:0/16:0/0:0) => CL(15:1(9Z)/15:1(11Z)/16:1(11Z)/18:0)
2-MLCL(16:0/16:0/16:0/0:0) => CL(15:1(9Z)/15:1(11Z)/16:1(11Z)/18:1(11Z))
2-MLCL(16:0/16:0/16:0/0:0) => CL(15:1(9Z)/15:1(11Z)/16:1(11Z)/18:1(9Z))
2-MLCL(16:0/16:0/16:0/0:0) => CL(15:1(9Z)/15:1(11Z)/16:1(11Z)/20:0) => CL(15:1(9Z)/15:1(11Z)/16:1(11Z)/20:0)
2-MLCL(16:0/16:0/16:0/0:0) => CL(15:1(9Z)/15:1(11Z)/16:1(11Z)/20:1(11Z))
2-MLCL(16:0/16:0/16:0/0:0) => CL(15:1(9Z)/15:1(11Z)/16:1(11Z)/20:1(13Z)) => CL(15:1(9Z)/15:1(11Z)/16:1(11Z)/20:1(13Z))
2-MLCL(16:0/16:0/16:0/0:0) => CL(15:1(9Z)/15:1(11Z)/16:1(11Z)/22:0)
2-MLCL(16:0/16:0/16:0/0:0) => CL(15:1(9Z)/15:1(11Z)/16:1(11Z)/22:1(11Z)) => CL(15:1(9Z)/15:1(11Z)/16:1(11Z)/22:1(11Z))
2-MLCL(16:0/16:0/16:0/0:0) => CL(15:1(9Z)/15:1(11Z)/16:1(11Z)/22:1(9Z))
2-MLCL(16:0/16:0/16:0/0:0) => CL(15:1(9Z)/15:1(11Z)/16:1(11Z)/24:0) => CL(15:1(9Z)/15:1(11Z)/16:1(11Z)/24:0)
2-MLCL(16:0/16:0/16:0/0:0) => CL(15:1(9Z)/15:1(11Z)/16:1(11Z)/24:1(11Z)) => CL(15:1(9Z)/15:1(11Z)/16:1(11Z)/24:1(11Z))
2-MLCL(16:0/16:0/16:0/0:0) => CL(15:1(9Z)/15:1(11Z)/16:1(11Z)/24:1(9Z)) => CL(15:1(9Z)/15:1(11Z)/16:1(11Z)/24:1(9Z))
2-MLCL(16:0/16:0/16:0/0:0) => CL(15:1(9Z)/15:1(11Z)/16:1(11Z)/26:0)
2-MLCL(16:0/16:0/16:0/0:0) => CL(15:1(9Z)/15:1(11Z)/16:1(11Z)/26:1(11Z)) => CL(15:1(9Z)/15:1(11Z)/16:1(11Z)/26:1(11Z))
2-MLCL(16:0/16:0/16:0/0:0) => CL(15:1(9Z)/15:1(11Z)/16:1(11Z)/26:1(9Z)) => CL(15:1(9Z)/15:1(11Z)/16:1(11Z)/26:1(9Z))
2-MLCL(16:0/16:0/16:0/0:0) => CL(15:1(9Z)/15:1(11Z)/16:1(9Z)/18:0) => CL(15:1(9Z)/15:1(11Z)/16:1(9Z)/18:0)
2-MLCL(16:0/16:0/16:0/0:0) => CL(15:1(9Z)/15:1(11Z)/16:1(9Z)/18:1(11Z)) => CL(15:1(9Z)/15:1(11Z)/16:1(9Z)/18:1(11Z))
2-MLCL(16:0/16:0/16:0/0:0) => CL(15:1(9Z)/15:1(11Z)/16:1(9Z)/18:1(9Z)) => CL(15:1(9Z)/15:1(11Z)/16:1(9Z)/18:1(9Z))
2-MLCL(16:0/16:0/16:0/0:0) => CL(15:1(9Z)/15:1(11Z)/16:1(9Z)/20:0)
2-MLCL(16:0/16:0/16:0/0:0) => CL(15:1(9Z)/15:1(11Z)/16:1(9Z)/20:1(11Z))
2-MLCL(16:0/16:0/16:0/0:0) => CL(15:1(9Z)/15:1(11Z)/16:1(9Z)/20:1(13Z))
2-MLCL(16:0/16:0/16:0/0:0) => CL(15:1(9Z)/15:1(11Z)/16:1(9Z)/22:0) => CL(15:1(9Z)/15:1(11Z)/16:1(9Z)/22:0)
2-MLCL(16:0/16:0/16:0/0:0) => CL(15:1(9Z)/15:1(11Z)/16:1(9Z)/22:1(11Z))
2-MLCL(16:0/16:0/16:0/0:0) => CL(15:1(9Z)/15:1(11Z)/16:1(9Z)/22:1(9Z)) => CL(15:1(9Z)/15:1(11Z)/16:1(9Z)/22:1(9Z))
2-MLCL(16:0/16:0/16:0/0:0) => CL(15:1(9Z)/15:1(11Z)/16:1(9Z)/24:0) => CL(15:1(9Z)/15:1(11Z)/16:1(9Z)/24:0)
2-MLCL(16:0/16:0/16:0/0:0) => CL(15:1(9Z)/15:1(11Z)/16:1(9Z)/24:1(11Z)) => CL(15:1(9Z)/15:1(11Z)/16:1(9Z)/24:1(11Z))
2-MLCL(16:0/16:0/16:0/0:0) => CL(15:1(9Z)/15:1(11Z)/16:1(9Z)/24:1(9Z)) => CL(15:1(9Z)/15:1(11Z)/16:1(9Z)/24:1(9Z))
2-MLCL(16:0/16:0/16:0/0:0) => CL(15:1(9Z)/15:1(11Z)/16:1(9Z)/26:0)
2-MLCL(16:0/16:0/16:0/0:0) => CL(15:1(9Z)/15:1(11Z)/16:1(9Z)/26:1(11Z)) => CL(15:1(9Z)/15:1(11Z)/16:1(9Z)/26:1(11Z))
2-MLCL(16:0/16:0/16:0/0:0) => CL(15:1(9Z)/15:1(11Z)/16:1(9Z)/26:1(9Z))
2-MLCL(16:0/16:0/16:0/0:0) => CL(15:1(9Z)/15:1(11Z)/18:0/18:1(11Z))
2-MLCL(16:0/16:0/16:0/0:0) => CL(15:1(9Z)/15:1(11Z)/18:0/18:1(9Z))
2-MLCL(16:0/16:0/16:0/0:0) => CL(15:1(9Z)/15:1(11Z)/18:0/20:0) => CL(15:1(9Z)/15:1(11Z)/18:0/20:0)
2-MLCL(16:0/16:0/16:0/0:0) => CL(15:1(9Z)/15:1(11Z)/18:0/20:1(11Z)) => CL(15:1(9Z)/15:1(11Z)/18:0/20:1(11Z))
2-MLCL(16:0/16:0/16:0/0:0) => CL(15:1(9Z)/15:1(11Z)/18:0/20:1(13Z))
2-MLCL(16:0/16:0/16:0/0:0) => CL(15:1(9Z)/15:1(11Z)/18:0/22:0) => CL(15:1(9Z)/15:1(11Z)/18:0/22:0)
2-MLCL(16:0/16:0/16:0/0:0) => CL(15:1(9Z)/15:1(11Z)/18:0/22:1(11Z))
2-MLCL(16:0/16:0/16:0/0:0) => CL(15:1(9Z)/15:1(11Z)/18:0/22:1(9Z)) => CL(15:1(9Z)/15:1(11Z)/18:0/22:1(9Z))
2-MLCL(16:0/16:0/16:0/0:0) => CL(15:1(9Z)/15:1(11Z)/18:0/24:0) => CL(15:1(9Z)/15:1(11Z)/18:0/24:0)
2-MLCL(16:0/16:0/16:0/0:0) => CL(15:1(9Z)/15:1(11Z)/18:0/24:1(11Z))
2-MLCL(16:0/16:0/16:0/0:0) => CL(15:1(9Z)/15:1(11Z)/18:0/24:1(9Z))
2-MLCL(16:0/16:0/16:0/0:0) => CL(15:1(9Z)/15:1(11Z)/18:1(11Z)/20:0) => CL(15:1(9Z)/15:1(11Z)/18:1(11Z)/20:0)
2-MLCL(16:0/16:0/16:0/0:0) => CL(15:1(9Z)/15:1(11Z)/18:1(11Z)/20:1(11Z))
2-MLCL(16:0/16:0/16:0/0:0) => CL(15:1(9Z)/15:1(11Z)/18:1(11Z)/20:1(13Z)) => CL(15:1(9Z)/15:1(11Z)/18:1(11Z)/20:1(13Z))
2-MLCL(16:0/16:0/16:0/0:0) => CL(15:1(9Z)/15:1(11Z)/18:1(11Z)/22:0)
2-MLCL(16:0/16:0/16:0/0:0) => CL(15:1(9Z)/15:1(11Z)/18:1(11Z)/22:1(11Z))
2-MLCL(16:0/16:0/16:0/0:0) => CL(15:1(9Z)/15:1(11Z)/18:1(11Z)/22:1(9Z)) => CL(15:1(9Z)/15:1(11Z)/18:1(11Z)/22:1(9Z))
2-MLCL(16:0/16:0/16:0/0:0) => CL(15:1(9Z)/15:1(11Z)/18:1(11Z)/24:0) => CL(15:1(9Z)/15:1(11Z)/18:1(11Z)/24:0)
2-MLCL(16:0/16:0/16:0/0:0) => CL(15:1(9Z)/15:1(11Z)/18:1(11Z)/24:1(11Z))
2-MLCL(16:0/16:0/16:0/0:0) => CL(15:1(9Z)/15:1(11Z)/18:1(11Z)/24:1(9Z))
2-MLCL(16:0/16:0/16:0/0:0) => CL(15:1(9Z)/15:1(11Z)/18:1(9Z)/20:0)
2-MLCL(16:0/16:0/16:0/0:0) => CL(15:1(9Z)/15:1(11Z)/18:1(9Z)/20:1(11Z))
2-MLCL(16:0/16:0/16:0/0:0) => CL(15:1(9Z)/15:1(11Z)/18:1(9Z)/20:1(13Z)) => CL(15:1(9Z)/15:1(11Z)/18:1(9Z)/20:1(13Z))
2-MLCL(16:0/16:0/16:0/0:0) => CL(15:1(9Z)/15:1(11Z)/18:1(9Z)/22:0)
2-MLCL(16:0/16:0/16:0/0:0) => CL(15:1(9Z)/15:1(11Z)/18:1(9Z)/22:1(11Z)) => CL(15:1(9Z)/15:1(11Z)/18:1(9Z)/22:1(11Z))
2-MLCL(16:0/16:0/16:0/0:0) => CL(15:1(9Z)/15:1(11Z)/18:1(9Z)/22:1(9Z))
2-MLCL(16:0/16:0/16:0/0:0) => CL(15:1(9Z)/15:1(11Z)/18:1(9Z)/24:0)
2-MLCL(16:0/16:0/16:0/0:0) => CL(15:1(9Z)/15:1(11Z)/18:1(9Z)/24:1(11Z)) => CL(15:1(9Z)/15:1(11Z)/18:1(9Z)/24:1(11Z))
2-MLCL(16:0/16:0/16:0/0:0) => CL(15:1(9Z)/15:1(11Z)/18:1(9Z)/24:1(9Z))
2-MLCL(16:0/16:0/16:0/0:0) => CL(15:1(9Z)/15:1(11Z)/20:0/20:1(11Z)) => CL(15:1(9Z)/15:1(11Z)/20:0/20:1(11Z))
2-MLCL(16:0/16:0/16:0/0:0) => CL(15:1(9Z)/15:1(11Z)/20:0/20:1(13Z)) => CL(15:1(9Z)/15:1(11Z)/20:0/20:1(13Z))
2-MLCL(16:0/16:0/16:0/0:0) => CL(15:1(9Z)/15:1(11Z)/20:0/22:0)
2-MLCL(16:0/16:0/16:0/0:0) => CL(15:1(9Z)/15:1(11Z)/20:0/22:1(11Z)) => CL(15:1(9Z)/15:1(11Z)/20:0/22:1(11Z))
2-MLCL(16:0/16:0/16:0/0:0) => CL(15:1(9Z)/15:1(11Z)/20:0/22:1(9Z)) => CL(15:1(9Z)/15:1(11Z)/20:0/22:1(9Z))
2-MLCL(16:0/16:0/16:0/0:0) => CL(15:1(9Z)/15:1(11Z)/20:1(11Z)/22:0) => CL(15:1(9Z)/15:1(11Z)/20:1(11Z)/22:0)
2-MLCL(16:0/16:0/16:0/0:0) => CL(15:1(9Z)/15:1(11Z)/20:1(11Z)/22:1(11Z)) => CL(15:1(9Z)/15:1(11Z)/20:1(11Z)/22:1(11Z))
2-MLCL(16:0/16:0/16:0/0:0) => CL(15:1(9Z)/15:1(11Z)/20:1(11Z)/22:1(9Z)) => CL(15:1(9Z)/15:1(11Z)/20:1(11Z)/22:1(9Z))
2-MLCL(16:0/16:0/16:0/0:0) => CL(15:1(9Z)/15:1(11Z)/20:1(13Z)/22:0)
2-MLCL(16:0/16:0/16:0/0:0) => CL(15:1(9Z)/15:1(11Z)/20:1(13Z)/22:1(11Z))
2-MLCL(16:0/16:0/16:0/0:0) => CL(15:1(9Z)/15:1(11Z)/20:1(13Z)/22:1(9Z))
2-MLCL(16:0/16:0/16:0/0:0) => CL(15:1(9Z)/15:1(9Z)/15:1(11Z)/15:1(11Z)) => CL(15:1(9Z)/15:1(9Z)/15:1(11Z)/15:1(11Z))
2-MLCL(16:0/16:0/16:0/0:0) => CL(15:1(9Z)/15:1(9Z)/15:1(11Z)/15:1(9Z))
2-MLCL(16:0/16:0/16:0/0:0) => CL(15:1(9Z)/15:1(9Z)/15:1(11Z)/23:1(11Z))
2-MLCL(16:0/16:0/16:0/0:0) => CL(15:1(9Z)/15:1(9Z)/15:1(11Z)/23:1(9Z)) => CL(15:1(9Z)/15:1(9Z)/15:1(11Z)/23:1(9Z))
2-MLCL(16:0/16:0/16:0/0:0) => CL(15:1(9Z)/15:1(9Z)/15:1(11Z)/25:0)
2-MLCL(16:0/16:0/16:0/0:0) => CL(15:1(9Z)/15:1(9Z)/15:1(11Z)/25:1(11Z)) => CL(15:1(9Z)/15:1(9Z)/15:1(11Z)/25:1(11Z))
2-MLCL(16:0/16:0/16:0/0:0) => CL(15:1(9Z)/15:1(9Z)/15:1(11Z)/25:1(9Z)) => CL(15:1(9Z)/15:1(9Z)/15:1(11Z)/25:1(9Z))
2-MLCL(16:0/16:0/16:0/0:0) => CL(15:1(9Z)/15:1(9Z)/15:1(11Z)/27:0) => CL(15:1(9Z)/15:1(9Z)/15:1(11Z)/27:0)
2-MLCL(16:0/16:0/16:0/0:0) => CL(15:1(9Z)/15:1(9Z)/15:1(11Z)/27:1(11Z)) => CL(15:1(9Z)/15:1(9Z)/15:1(11Z)/27:1(11Z))
2-MLCL(16:0/16:0/16:0/0:0) => CL(15:1(9Z)/15:1(9Z)/15:1(11Z)/27:1(9Z))
2-MLCL(15:1(9Z)/15:1(9Z)/15:1(9Z)/0:0) => CL(15:1(9Z)/15:1(9Z)/15:1(9Z)/15:1(11Z))
2-MLCL(15:1(9Z)/15:1(9Z)/15:1(9Z)/0:0) => CL(15:1(9Z)/15:1(9Z)/15:1(9Z)/15:1(9Z)) => CL(15:1(9Z)/15:1(9Z)/15:1(9Z)/15:1(9Z))
2-MLCL(15:1(9Z)/15:1(9Z)/15:1(9Z)/0:0) => CL(15:1(9Z)/15:1(9Z)/15:1(9Z)/23:1(11Z)) => CL(15:1(9Z)/15:1(9Z)/15:1(9Z)/23:1(11Z))
2-MLCL(15:1(9Z)/15:1(9Z)/15:1(9Z)/0:0) => CL(15:1(9Z)/15:1(9Z)/15:1(9Z)/23:1(9Z)) => CL(15:1(9Z)/15:1(9Z)/15:1(9Z)/23:1(9Z))
2-MLCL(15:1(9Z)/15:1(9Z)/15:1(9Z)/0:0) => CL(15:1(9Z)/15:1(9Z)/15:1(9Z)/25:0)
2-MLCL(15:1(9Z)/15:1(9Z)/15:1(9Z)/0:0) => CL(15:1(9Z)/15:1(9Z)/15:1(9Z)/25:1(11Z))
2-MLCL(15:1(9Z)/15:1(9Z)/15:1(9Z)/0:0) => CL(15:1(9Z)/15:1(9Z)/15:1(9Z)/25:1(9Z)) => CL(15:1(9Z)/15:1(9Z)/15:1(9Z)/25:1(9Z))
2-MLCL(15:1(9Z)/15:1(9Z)/15:1(9Z)/0:0) => CL(15:1(9Z)/15:1(9Z)/15:1(9Z)/27:0)
2-MLCL(15:1(9Z)/15:1(9Z)/15:1(9Z)/0:0) => CL(15:1(9Z)/15:1(9Z)/15:1(9Z)/27:1(11Z)) => CL(15:1(9Z)/15:1(9Z)/15:1(9Z)/27:1(11Z))
2-MLCL(15:1(9Z)/15:1(9Z)/15:1(9Z)/0:0) => CL(15:1(9Z)/15:1(9Z)/15:1(9Z)/27:1(9Z))
2-MLCL(15:1(9Z)/15:1(9Z)/16:0/0:0) => CL(15:1(9Z)/15:1(9Z)/16:0/16:1(11Z)) => CL(15:1(9Z)/15:1(9Z)/16:0/16:1(11Z))
2-MLCL(15:1(9Z)/15:1(9Z)/16:0/0:0) => CL(15:1(9Z)/15:1(9Z)/16:0/16:1(9Z))